MNXR117564: RXN-12452.c

Reaction: collinusin + NADH + H(+) = 7(8),7'(8')-tetrahydrojusticidin B + NAD(+)
Mass and charge balanced.
Compounds:
- collinusin (MNXM10393; metacycM:CPD-13465), C21H18O6, charge 0, SMILES COC1=C(OC)C=C2C(=C1)CC1COC(=O)C1=C2C1=CC=C2OCOC2=C1
- NADH (MNXM10; chebi:57945), C21H27N7O14P2, charge -2, SMILES NC(=O)C1=CN([C@@H]2O[C@H](COP(=O)([O-])OP(=O)([O-])OC[C@H]3O[C@@H](N4C=NC5=C4N=CN=C5N)[C@H](O)[C@@H]3O)[C@@H](O)[C@H]2O)C=CC1
- H(+) (MNXM1; mnx:PROTON), H, charge 1, SMILES [H+]
- 7(8),7'(8')-tetrahydrojusticidin B (MNXM15012; metacycM:CPD-13464), C21H20O6, charge 0, SMILES COC1=C(OC)C=C2C(=C1)CC1COC(=O)C1C2C1=CC=C2OCOC2=C1
- NAD(+) (MNXM8; chebi:57540), C21H26N7O14P2, charge -1, SMILES NC(=O)C1=CC=C[N+]([C@@H]2O[C@H](COP(=O)([O-])OP(=O)([O-])OC[C@H]3O[C@@H](N4C=NC5=C4N=CN=C5N)[C@H](O)[C@@H]3O)[C@@H](O)[C@H]2O)=C1
EC numbers: 1.3.1

The same reaction in each source database:
- MetaCyc RXN-12452: 7(8),7'(8')-tetrahydrojusticidin B + NAD+ => collinusin + NADH + H+
- ModelSEED rxn22915 (RXN-12452.c): NAD + 7(8) 7'(8')-tetrahydrojusticidin B = NADH + H+ + 7(8)-dihydrojusticidin B
